Drug: Flecainide (INN)
KEGG drug D07962

Properties
- Formula: C17H20F6N2O3
- Exact mass: 414.1378
- Mol weight: 414.34

Efficacy
- Antiarrhythmic, Sodium channel blocker

Targets
- SCN1A
- SCN2A
- SCN3A
- SCN4A
- SCN5A
- SCN8A
- SCN9A
- SCN10A
- SCN11A

Pathways of the targets
- Adrenergic signaling in cardiomyocytes (hsa04261)
- Dopaminergic synapse (hsa04728)

Metabolism
- Enzyme: CYP2D6

Interactions
- DDI search

Class
- Cardiovascular agent
- DG01653  Antiarrhythmics
- DG01652  Class I antiarrhythmic agent
- DG01650  Class Ic antiarrhythmic agent
- Metabolizing enzyme substrate
- DG01644  CYP2D6 substrate

Classification
- Anatomical Therapeutic Chemical (ATC) classification > C CARDIOVASCULAR SYSTEM > C01 CARDIAC THERAPY > C01B ANTIARRHYTHMICS, CLASS I AND III > C01BC Antiarrhythmics, class Ic > C01BC04 Flecainide
- Drug groups > Cardiovascular agent > DG01653  Antiarrhythmics > DG01652  Class I antiarrhythmic agent > DG01650  Class Ic antiarrhythmic agent > DG00201  Flecainide
- Drug groups > Metabolizing enzyme substrate > DG01644  CYP2D6 substrate > DG00201  Flecainide
- Target-based classification of drugs > Ion channels > Voltage-gated ion channels > Sodium channels > SCN1A
- Target-based classification of drugs > Ion channels > Voltage-gated ion channels > Sodium channels > SCN2A
- Target-based classification of drugs > Ion channels > Voltage-gated ion channels > Sodium channels > SCN3A
- Target-based classification of drugs > Ion channels > Voltage-gated ion channels > Sodium channels > SCN4A
- Target-based classification of drugs > Ion channels > Voltage-gated ion channels > Sodium channels > SCN5A
- Target-based classification of drugs > Ion channels > Voltage-gated ion channels > Sodium channels > SCN8A
- Target-based classification of drugs > Ion channels > Voltage-gated ion channels > Sodium channels > SCN9A
- Target-based classification of drugs > Ion channels > Voltage-gated ion channels > Sodium channels > SCN10A
- Target-based classification of drugs > Ion channels > Voltage-gated ion channels > Sodium channels > SCN11A
- Drug metabolizing enzymes and transporters [br08309.html] > Drug metabolizing enzymes

Comment
- Same as: C07001
- ATC code: C01BC04
- Chemical structure group: DG00201
- Product (DG00201): D00638<JP/US>

Cross-references
- CAS: 54143-55-4
- PubChem: 96024657
- LigandBox: D07962
- NIKKAJI: J12.413C
